PPP1R3C (protein phosphatase 1, regulatory (inhibitor) subunit 3C)
Signalling relations curated in SPIKE. Organism: Homo sapiens.

- Member of: PP1 (complex)